# SARS-CoV-2 3a complex
Organism: Severe acute respiratory syndrome coronavirus 2
Complex Portal accession: CPX-6098
Also called: SARS-CoV ap3a complex; SARS-CoV ORF3a complex
Assembly: Homotetramer

Outward rectifier potassium channel complex of SARS-CoV-2 coronavirus that is also sensitive to calcium. May modulate virus release. Up-regulates expression of fibrinogen subunits FGA (P02671), FGB (P02675) and FGG (P02679) in host lung epithelial cells. Downregulates the type 1 interferon receptor by inducing serine phosphorylation within the IFN alpha-receptor subunit 1 (IFNAR1, P17181) degradation motif and increasing IFNAR1 ubiquitination. Induces NLRP3 inflammasome (CPX-4141) activation.

Properties: The active, tetrameric channel is formed by two 3a dimers. C133 is crucial for tetramer formation.

Gene Ontology: transmembrane transport (GO:0055085); voltage-gated calcium channel activity (GO:0005245); voltage-gated potassium channel complex (GO:0008076); voltage-gated calcium channel complex (GO:0005891); outward rectifier potassium channel activity (GO:0015271); plasma membrane (GO:0005886)

Components:
1. 3a (ORF3a protein, UniProt P0DTC3), 4 copies

Disease: Severe acute respiratory syndrome (SARS) [EFO:0000694]: A viral respiratory infection caused by the SARS coronavirus. It is transmitted through close person-to-person contact. It is manifested with high fever, headache, dry cough and myalgias. It may progress to pneumonia and cause death.
Reactome: R-COV-9694457, R-COV-9694781, R-COV-9694268, R-COV-9694598, R-COV-9694306
PDB structures: 6xdc
EMDB maps: EMD-22138, EMD-22136, EMD-22139
Evidence: physical interaction evidence used in manual assertion (ECO:0000353); intact:EBI-25816826
References: PMID 16894145, PMID 32587976, PMID 16014971, PMID 20020050, PMID 30761102, PMID 32015508, PMID 31987001